Caption: NOX2–ROS is a double-edged sword in focal cerebral ischemic stroke. During the early stage of reperfusion, NADPH oxidase 2 is extensively activated, resulting in excessive ROS production. Excessive ROS cause overgeneration of autophagosomes, which on the one hand induces activation of the NLRP3 inflammasome and mediates the inflammatory response. On the other hand, excessive ROS-dependent autophagy inhibits ischemic stroke-induced vascular growth. These processes aggravate stroke-induced brain damage. However, during the delayed stage of ischemic stroke, low levels of NOX2-induced ROS function as signaling molecules, and they can stimulate low levels of autophagosomes that inhibit NLRP3 inflammasome activation and promote vessel formation, which may be achieved through the activation of the PI3K/Akt/NF-kB signaling pathway, thus alleviating the inflammatory response and facilitating angiogenesis to exert protective effects on the ischemic brain
Paper: NOX2-mediated reactive oxygen species are double-edged swords in focal cerebral ischemia in mice. Ye Yingze, et al. J Neuroinflammation. 2022;19:184. PMC9281066, F10
Pathway figure: NOX2-mediated reactive oxygen species are double-edged swords in focal cerebral ischemia in mice
